Possible Homo sapiens genes, matched automatically to the figure's text: CLTB, CLTC, CLTA, TG

Caption: Protein Sorting as a Key Mechanism in Alzheimer's Cell Biology, (A) Aβ (red bar) is liberated from its parent protein, APP (multicolor bar), in two enzymatic steps. In the first β-cleavage step, BACE (blue bar) splits full-length APP into an sAPPβ fragment (brown bar) and a C-terminal fragment (CTFβ, red/green bar). Then, in the γ-cleavage step, the γ-secretase (star) splits CTFβ into Aβ (red bar) and amyloid intracellular domain (AICD, green bar). β-cleavage is the committed step in APP processing and may be upregulated in late-onset Alzheimer's disease.(B) Both APP (red bar) and BACE (blue bar) are type-I transmembrane proteins that are sorted through multiple membranous compartments of the cell. The sorting triangle that interconnects the trans-Golgi network (TGN), cell surface, and the endosome is critically important for APP and BACE sorting. As indicated, clathrin is the coat complex that regulates transport from the cell surface and the TGN to the endosome, while the retromer is the coat complex that regulates transport from the endosome back to the TGN. A convergence of findings suggests that APP and BACE are most likely to interact within the membranes of the endosomal system, initiating the potentially amyloidogenic pathway.
Paper: Sorting through the Cell Biology of Alzheimer's Disease: Intracellular Pathways to Pathogenesis. Scott A. Small, et al. Neuron. ;52(1):15-31. PMC4820242, Figure 1
Pathway figure: Protein Sorting as a Key Mechanism in Alzheimer's Cell Biology, (A) AB (red bar) is liberated from its parent protein, APP (multicolor bar), in two enzymatic steps
